Pathway figure: RAF-MEK-ERK pathway is activated by H/K and NRAS upon extracellular stimuli
Paper: Hidden Targets in RAF Signalling Pathways to Block Oncogenic RAS Signalling. Aoife A. Nolan, et al. Genes (Basel). 2021 Apr;12(4):553. PMC8070103, F1
Text mining of the figure suggests these Homo sapiens genes: NRAS, BRAF, ARAF, RAF1

Caption: The RAF-MEK-ERK pathway is activated by H/K and NRAS upon extracellular stimuli. ERK1/2 phosphorylate over 50 substrates and control different cell fate.
